One subsystem of Cardiac mitochondrion model, a genome-scale metabolic model of Homo sapiens: 2 reactions.
The model file names no subsystems; reactions are grouped by the subsystem or pathway that their identifiers have in BiGG, VMH, KEGG or MetaCyc, so a group may be only a fragment of its pathway.

- ATP C10H12N5O13P3 [cytosol] + Reduced glutathione [cytosol] + H2O [cytosol] ⇌ ADP C10H12N5O10P2 [cytosol] + H+ [cytosol] + Phosphate [cytosol] + Reduced glutathione [mitochondrion]. Glutathione transport into mitochondria, no gene assigned.
- 2 Reduced glutathione + Hydrogen peroxide ⇌ Oxidized glutathione + 2 H2O in the mitochondrion. Glutathione peroxidase  mitochondria (EC 1.11.1.9), no gene assigned.

Subsystem: Glutathione metabolism